Curated chemical-gene interactions, Comparative Toxicogenomics Database
Organism: organism not stated

The compound results in decreased activity of protein:
- ACHE, BCHE, TYR (PMID 26178874)

Effects on cell and tissue processes:
- the compound results in decreased alpha-amylase activity (PMID 26178874)

Compound: purpurin anthraquinone (MeSH C511975)
